Organism: Tolumonas auensis (strain DSM 9187 / NBRC 110442 / TA 4)

Sub-pathway: protein N(6)-(lipoyl)lysine from octanoyl-[acyl-carrier-protein]
Step 2 of 2: Lipoyl synthase, gene lipA (Tola_2836), UniProt C4LCC5, EC 2.8.1.8
  [[Fe-S] cluster scaffold protein carrying a second [4Fe-4S](2+) cluster] + N(6)-octanoyl-L-lysyl-[protein] + 2 oxidized [2Fe-2S]-[ferredoxin] + 2 S-adenosyl-L-methionine + 4 H(+) = [[Fe-S] cluster scaffold protein] + N(6)-[(R)-dihydrolipoyl]-L-lysyl-[protein] + 4 Fe(3+) + 2 hydrogen sulfide + 2 5'-deoxyadenosine + 2 L-methionine + 2 reduced [2Fe-2S]-[ferredoxin] [RHEA:16585]
  Cofactors: [4Fe-4S] cluster
  Location: Cytoplasm
  Function: Catalyzes the radical-mediated insertion of two sulfur atoms into the C-6 and C-8 positions of the octanoyl moiety bound to the lipoyl domains of lipoate-dependent enzymes, thereby converting the octanoylated domains into lipoylated derivatives.
  Evidence for the pathway: by sequence model

Pathway: protein lipoylation via endogenous pathway (protein modification) in Tolumonas auensis (strain DSM 9187 / NBRC 110442 / TA 4).
